3-oxomelilotoyl-CoA (cpd23246) in ModelSEED biochemistry

formula C30H38N7O19P3S, charge -4, mass 929.0; SMILES CC(C)(COP(=O)([O-])OP(=O)([O-])OC[C@H]1O[C@@H](n2cnc3c(N)ncnc32)[C@H](O)[C@@H]1OP(=O)([O-])[O-])[C@@H](O)C(=O)NCCC(=O)NCCSC(=O)CC(=O)c1ccccc1O; InChIKey KPFCZRFJEMLQFE-FUEUKBNZSA-J

MetaCyc CPD-12113

Formed in:
- H+ + Malonyl-CoA + 2-hydroxybenzoyl-CoA <=> CoA + CO2 + 3-oxomelilotoyl-CoA (rxn21457, EC 2.3.1.-)
Consumed in:
- 3-oxomelilotoyl-CoA <=> H+ + cis-enol-3-oxomelilotoyl-CoA (rxn21458)